Pathway figure: Proposed mechanotransduction pathway regulating valve delamination
Paper: Cardiac forces regulate zebrafish heart valve delamination by modulating Nfat signaling. Renee Wei-Yan Chow, et al. PLoS Biol. 2022 Jan;20(1):e3001505. PMC8794269, F13
Possible Homo sapiens genes, matched automatically to the figure's text: NFATC1, NF1, ATP6V0A2, IK, DYRK3

Caption: At 65 hpf, just prior to delamination, WSS (orange arrow) activates Nfatc signaling in luminal cells. This leads to the production of a secreted signal that results in the inhibition of twist1b expression in abluminal cells. Since twist1b causes abluminal cells to transition toward more mesenchymal cell states, its inhibition is necessary to allow MEndoT, a process key to correct valve delamination. EndoMT, endothelial–mesenchymal transition; hpf, hours postfertilization; MEndoT, mesenchymal–endothelial transition; WSS, wall shear stress.
